Lysine biosynthesis in an organism that the file does not name
Subsystem of OptFlux repository model iCyh755, a genome-scale metabolic model of an organism that the file does not name. It holds 9 reactions and 8 genes.
The model file names no subsystems; reactions are grouped by the subsystem or pathway that their identifiers have in BiGG, VMH, KEGG or MetaCyc, so a group may be only a fragment of its pathway.

reaction | equation | compartment | EC | gene rule | PMID
2,3,4,5-Tetrahydrodipicolinate:NAD+ oxidoreductase | NADH + H+ + Dihydrodipicolinate => NAD + tetrahydrodipicolinate | cytosol | 1.3.1.26 | Cyan8802_1698 | -
LL-2,6-diaminoheptanedioate:2-oxoglutarate aminotransferase | 2-Oxoglutarate + LL-2,6-Diaminopimelate <=> L-Glutamate + H2O + H+ + tetrahydrodipicolinate | cytosol | 2.6.1.83 | Cyan8802_0509 | -
2,3,4,5-Tetrahydrodipicolinate:NADP+ oxidoreductase | H+ + NADPH + Dihydrodipicolinate => NADP + tetrahydrodipicolinate | cytosol | 1.3.1.26 | Cyan8802_1698 | -
2-Hydroxybutane-1,2,4-tricarboxylate 2-oxoglutarate-lyase | 2-Oxoglutarate + H2O + Acetyl-CoA => H+ + CoA + Homocitrate | cytosol | 2.3.3.14 | Cyan8802_1804 | -
N-Succinyl-LL-2,6-diaminoheptanedioate amidohydrolase | H2O + N-Succinyl-L-2,6-diaminopimelate <=> Succinate + LL-2,6-Diaminopimelate | cytosol | 3.5.1.18 | Cyan8802_4430 | -
LL-2,6-Diaminoheptanedioate 2-epimerase | LL-2,6-Diaminopimelate <=> meso-2,6-Diaminopimelate | cytosol | 5.1.1.7 | Cyan8802_2377 | -
meso-2,6-Diaminoheptanedioate carboxy-lyase | H+ + meso-2,6-Diaminopimelate => CO2 + L-Lysine | cytosol | 4.1.1.20 | Cyan8802_0123 | -
UDP-N-acetylmuramoyl-L-alanyl-D-glutamate:meso-2,6- | ATP + meso-2,6-Diaminopimelate + UDP-N-acetylmuramoyl-L-alanyl-D-glutamate => H+ + ADP + Phosphate + UDP-N-acetylmuramoyl-L-alanyl-D-gamma-glutamyl-meso-2-6-diaminopimelate | cytosol | 6.3.2.13 | Cyan8802_0277 | -
UDP-N-acetylmuramoyl-L-alanyl-D-glutamyl-meso-2,6- | ATP + Ala-Ala + UDP-N-acetylmuramoyl-L-alanyl-D-gamma-glutamyl-meso-2-6-diaminopimelate => H+ + ADP + Phosphate + UDP-N-acetylmuramoyl-L-alanyl-D-glutamyl-6-carboxy-L-lysyl-D-alanyl- D-alanine | cytosol | 6.3.2.10 | Cyan8802_2422 | -

Genes: Cyan8802_0123, Cyan8802_2377, Cyan8802_0277, Cyan8802_1698, Cyan8802_2422, Cyan8802_0509, Cyan8802_1804, Cyan8802_4430